Gene set: CARTAGENA_SDG4-MUTANT_FLOWER_DN
Species: Arabidopsis thaliana
Database: PlantGSEA
Description: Down-regulated in sdg4 mutant flowers (Table 1 PubmedID:18252252)
Collection: Literature

Genes (36):
AT1G66850, SEN1, XTH15, GATL6, PCL1, MRD1, AT5G61590, AT1G80440, UMAMIT33, AT2G05540, CAB1, DIN2, AT3G01345, AT2G20670, AT4G21870, AT1G06260, LBD39, CEP1, AT2G45220, PYL6, AT2G37130, PRR5, OCT3, GRP17, AT5G45880,
RWP1, AT2G33830, HIR2, DIN10, AT4G01575, XTH3, AT1G70680, FKF1, SBP2, PELPK1, AT1G04540
